Pathway: tetrahydrofolate interconversion
Organism: Tropheryma whipplei (strain Twist) (Whipple's bacillus)

Class: One-carbon metabolism

Member: Bifunctional protein FolD, gene folD (TWT_634), UniProt Q83FS2, EC 1.5.1.5, 3.5.4.9
  (6R)-5,10-methylene-5,6,7,8-tetrahydrofolate + NADP(+) = (6R)-5,10-methenyltetrahydrofolate + NADPH [RHEA:22812]
  (6R)-5,10-methenyltetrahydrofolate + H2O = (6R)-10-formyltetrahydrofolate + H(+) [RHEA:23700]
  Function: Catalyzes the oxidation of 5,10-methylenetetrahydrofolate to 5,10-methenyltetrahydrofolate and then the hydrolysis of 5,10-methenyltetrahydrofolate to 10-formyltetrahydrofolate.
  Evidence for the pathway: by sequence model
Member: Serine hydroxymethyltransferase, gene glyA (TWT_635), UniProt P66805, EC 2.1.2.1
  (6R)-5,10-methylene-5,6,7,8-tetrahydrofolate + glycine + H2O = (6S)-5,6,7,8-tetrahydrofolate + L-serine [RHEA:15481]
  Cofactors: pyridoxal 5'-phosphate
  Location: Cytoplasm
  Function: Catalyzes the reversible interconversion of serine and glycine with tetrahydrofolate (THF) serving as the one-carbon carrier. This reaction serves as the major source of one-carbon groups required for the biosynthesis of purines, thymidylate, methionine, and other important biomolecules. Also exhibits THF-independent aldolase activity toward beta-hydroxyamino acids, producing glycine and aldehydes, via a retro-aldol mechanism.
  Evidence for the pathway: by sequence model
